Complex: Heterotrimeric G protein complex (GNAS-L, GNB1, GNG4)
Species: Homo sapiens
Database: CORUM
Description: GNAS is alternatively spliced, the variant in this complex is GNAS-L.
Synonyms: GNAS-L-GNB1-GNG4 complex; G protein alpha-beta-gamma trimer; G-protein alpha(s)-L-beta1-gamma4 complex
Functions: heterotrimeric G-protein complex; signal transduction; regulation of G protein-coupled receptor signaling pathway
Cell line: Sf9 cells
Purification: coimmunoprecipitation
Reference: PMID 25733868

Subunits (3):
- GNG4 (G protein subunit gamma 4): Guanine nucleotide-binding protein G(I)/G(S)/G(O) subunit gamma-4
- GNB1 (G protein subunit beta 1): Guanine nucleotide-binding protein G(I)/G(S)/G(T) subunit beta-1
- GNAS (GNAS complex locus): Guanine nucleotide-binding protein G(s) subunit alpha isoforms short
